Organism: Homo sapiens

Regulation collected from pathway and interaction resources:
- AR (Androgen receptor) regulates transcription of [this gene product] [HTRIdb; PMID 20610535]

Intercellular roles and location: intracellular

Target: GARIN2
Identifier: Q8N9W8
Protein name: Golgi-associated RAB2 interactor protein 2